Reaction catalysed:
- all-trans-hexaprenyl diphosphate = talaropentaene + diphosphate
Rhea reactions: all-trans-hexaprenyl diphosphate = talaropentaene + diphosphate (RHEA:77971)
Cofactors recorded on its proteins: Mg(2+) (1)

Swiss-Prot proteins (1 in 1 organisms):
- Talaromyces verruculosus (Penicillium verruculosum): P9WER5

This is EC 4.2.3.220, talaropentaene synthase.
Class: Lyases (EC 4.-.-.-) > Carbon-oxygen lyases (EC 4.2.-.-) > Acting on phosphates (EC 4.2.3.-)
Comments:
- Isolated from the fungus Talaromyces verruculosus.
